# 3-Chloro-cis,cis-muconate <=> cis-4-Carboxymethylenebut-2-en-4-olide + Hydrochloric acid
KEGG reaction R05391

[Equation]
3-Chloro-cis,cis-muconate <=> cis-4-Carboxymethylenebut-2-en-4-olide + Hydrochloric acid

[Compounds]
- Hydrochloric acid (C01327, HCl)
- 3-Chloro-cis,cis-muconate (C03585, C6H5ClO4)
- cis-4-Carboxymethylenebut-2-en-4-olide (C04431, C6H4O4)

[Substrate-product pairs]
- 3-Chloro-cis,cis-muconate / cis-4-Carboxymethylenebut-2-en-4-olide (RC01357)

[Enzymes]
- chloromuconate cycloisomerase (EC 5.5.1.7)

[Comment]
- possibly two-step reaction (see R04259+R04500)
